Text mining of the figure suggests these Homo sapiens genes: POMT1, POMT2, POMGNT1, FKRP, GALT

Caption: Glycosylation of α-dystroglycan. (A) Muscular-dystrophy-associated gene products that are involved in dystroglycan glycosylation. The O-mannose-linked glycans on α-dystroglycan are composed of a linear chain of four carbohydrates. Six genes implicated in muscular dystrophy encode products that alter the glycosylation of α-dystroglycan. Protein-O-mannosyltransferases 1 and 2 (POMT1/2) are both required for the synthesis of O-linked mannose to serines and threonines on the α-dystroglycan protein, whereas protein O-linked mannose β1,2-N-acetylglucosaminyltransferase (POMGnT1) synthesizes the second linkage, β1,2GlcNAc, on the O-mannose chain. Three other proteins, fukutin (FCMD), fukutin-related protein (FKRP) and like-glycosyltransferase (LARGE), are also involved in this pathway, though their function is not yet clear. (B) Additional structures that might be attached to α-dystroglycan by O-linkages. FKRP, fukutin-related protein; Fuc, fucose; Gal, galactose; GalNAc, N-acetylgalactosamine; GlcA, glucuronic acid; GlcNAc, N-acetylglucosamine; LARGE, like-glycosyltransferase; Man, mannose; NeuAc, N-acetylneuraminic acid (or sialic acid); POMGnT1, protein O-linked mannose β1,2-N-acetylglucosaminyltransferase; POMT1/2, protein-O-mannosyltransferases 1/2; S, serine; SO4, sulfate; T, threonine.
Paper: Mechanisms of Disease: congenital muscular dystrophies—glycosylation takes center stage. Paul T Martin. Nat Clin Pract Neurol. ;2(4):222-230. PMC2855642, Figure 2
Pathway figure: Glycosylation of Alpha-dystroglycan
